Pathway figure: Summary illustration
Paper: The Matricellular Protein Cyr61 Is a Key Mediator of Platelet-derived Growth Factor-induced Cell Migration. Fuqiang Zhang, et al. J Biol Chem. 2015 Mar 27;290(13):8232-8242. PMC4375479, F7
Possible Homo sapiens genes, matched automatically to the figure's text: MAPK3, AKT2, MAPK11, MAPK1, MAPK12, MAPK8, MAPK9, PTK2, MAP2K2, MAPK13, PDGFB, MAP2K1, PDGFRA, PDGFRB, MAPK14, AKT1, MAPK10, AKT3

Caption: Summary illustration. De novo synthesized matricellular protein Cyr61 was up-regulated by the PDGF-BB-activated ERK and JNK pathways. Cyr61 bridges the PDGF-BB-triggered signaling pathway and the integrin signaling pathway, leading to SMC migration.
